Organism: Mycosarcoma maydis (Corn smut fungus) (Ustilago maydis)

Sub-pathway: lanosterol from farnesyl diphosphate
Step 1 of 3: Squalene synthase, gene ERG9, UniProt Q92459, EC 2.5.1.21
  2 (2E,6E)-farnesyl diphosphate + NADPH + H(+) = squalene + 2 diphosphate + NADP(+) [RHEA:32295]
  2 (2E,6E)-farnesyl diphosphate + NADH + H(+) = squalene + 2 diphosphate + NAD(+) [RHEA:32299]
  Cofactors: Mg(2+)
  Location: Endoplasmic reticulum membrane; Multi-pass membrane protein

Pathway: lanosterol biosynthesis (terpene metabolism) in Mycosarcoma maydis (Corn smut fungus) (Ustilago maydis).
